Organism: Mesomycoplasma hyopneumoniae (strain 7448) (Mycoplasma hyopneumoniae)

Sub-pathway: AMP from ADP
Step 1 of 1: Adenylate kinase, gene adk (MHP7448_0174), UniProt Q4A8J1, EC 2.7.4.3
  AMP + ATP = 2 ADP [RHEA:12973]
  Location: Cytoplasm
  Function: Catalyzes the reversible transfer of the terminal phosphate group between ATP and AMP. Plays an important role in cellular energy homeostasis and in adenine nucleotide metabolism.
  Evidence for the pathway: by sequence model

Sub-pathway: AMP from adenine
Step 1 of 1: Adenine phosphoribosyltransferase, gene apt (MHP7448_0114), UniProt Q4A8Q0, EC 2.4.2.7
  AMP + diphosphate = 5-phospho-alpha-D-ribose 1-diphosphate + adenine [RHEA:16609]
  Location: Cytoplasm
  Function: Catalyzes a salvage reaction resulting in the formation of AMP, that is energically less costly than de novo synthesis.
  Evidence for the pathway: by sequence model

Pathway: AMP biosynthesis via salvage pathway (purine metabolism) in Mesomycoplasma hyopneumoniae (strain 7448) (Mycoplasma hyopneumoniae).
